Organism: Homo sapiens

Regulation collected from pathway and interaction resources:
MYC (Myc proto-oncogene protein) induces transcription of [this gene product] [SIGNOR, TRRUST, DoRothEA confidence D; PMID 22547830]
Binding partners, no direction known: FAM3B [HINT, HuRI, IntAct; PMID 33961781, 32296183]

Intercellular roles and location: extracellular, intracellular, transmembrane

Target: FUT3
Identifier: P21217
Protein name: 3-galactosyl-N-acetylglucosaminide 4-alpha-L-fucosyltransferase FUT3